Relations of Homo sapiens CCDC13-AS1 in Comparative Toxicogenomics Database, through Pathway Commons

CCDC13-AS1 is affected by propofol [PMID 35238236].